Pathway for the synthesis of the endocannabinoids AEA and 2-AG
Polyunsaturated Fatty Acid Derived Signaling in Reproduction and Development: Insights From Caenorhabditis elegans and Drosophila melanogaster. TRACY L. VRABLIK, et al. Mol Reprod Dev. ;80(4):244-259. PMC4350910, F3

Pathway for the synthesis of the endocannabinoids AEA and 2-AG. Arachidonoyl ethanolamide (AEA) is synthesized through the sequential activity of N-acyltransferase (NAT) and N-acylphosphatidylethanolamine-specific phospholipase D (NAPE-PLD). 2-Arachidonoyl-glycerol (2-AG) is synthesized through the sequential activity of phospholipase C (PLC) and diacylglycerol (DAG) lipase. Both endocannabinoids can then be exported from the cell, where they signal through GPCRs (such as CB1/2 receptors or others) or TRPV1. The signaling is terminated by cleavage of the endocannabinoid to generate arachidonic acid. 2-AG is cleaved by monoacylglycerol (MAG) lipases and AEA is cleaved by fatty acid amid hydrolase (FAAH), additionally generating glycerol and ethanolamine, respectively.

Text mining of the figure suggests these Homo sapiens genes: TRPV1, MAG, FAAH
